# chromosome partitioning protein Spo0J (spoOJ, PA5562)

Organism: Pseudomonas aeruginosa PAO1
Location: Cytoplasmic
Specific function: DNA binding

## Gene Ontology
Function: DNA binding